Reactions of EC class 1.8.2 outside named pathways (BKMS-react)

1. 2 thiosulfate + 2 ferricytochrome c = tetrathionate + 2 ferrocytochrome c + 4 H+
   enzyme: thiosulfate dehydrogenase (EC 1.8.2.2)
   note: natural substrates, protein
   ids: KEGG R00029; BRENDA BR36976
2. hydrogen sulfide + 2 ferricytochrome c = sulfur + 2 ferrocytochrome c + 2 H+
   enzyme: sulfide-cytochrome-c reductase (flavocytochrome c) (EC 1.8.2.3)
   note: natural substrates, protein
   ids: BRENDA BR49577
3. sulfite + hydrogen sulfide + 2 ferricytochrome c3 = thiosulfate + 2 ferrocytochrome c3
   enzyme: thiosulfate dehydrogenase (EC 1.8.2.2); thiosulfate reductase (cytochrome) (EC 1.8.2.5)
   note: natural substrates, protein
   ids: BRENDA BR51929
4. [SoxY protein]-S-disulfanyl-L-cysteine + 6 Ferricytochrome c + 3 H2O <=> [SoxY protein]-S-sulfosulfanyl-L-cysteine + 6 Ferrocytochrome c + 6 H+
   enzyme: S-disulfanyl-L-cysteine oxidoreductase (EC 1.8.2.6)
   note: natural substrates, protein
   ids: BRENDA BR52283
5. thiocyanate + 2 ferricytochrome c + H2O = cyanate + sulfur + 2 ferrocytochrome c + 2 H+
   enzyme: thiocyanate desulfurase (EC 1.8.2.7)
   note: natural substrates, protein
   ids: BRENDA BR53063
6. 2 Cytochrome c + H2O + Sulfite <=> 2 Reduced cytochrome c + 2 H+ + Sulfate
   enzyme: sulfite dehydrogenase (cytochrome) (EC 1.8.2.1)
   note: natural substrates
   ids: SABIO-RK 6938; BRENDA BS370185
7. thiocyanate + 2 ferricyanide + H2O = cyanate + sulfur + 2 ferrocyanide + 2 H+
   enzyme: thiocyanate desulfurase (EC 1.8.2.7)
   note: natural substrates
   ids: BRENDA BS454659
8. thiocyanate + 2 ferricytochrome c 550 + H2O = cyanate + sulfur + 2 ferrocytochrome c 550 + 2 H+
   enzyme: thiocyanate desulfurase (EC 1.8.2.7)
   note: natural substrates
   ids: BRENDA BS454661
9. thiosulfate + oxidized acceptor = tetrathionate + reduced acceptor
   enzyme: thiosulfate dehydrogenase (EC 1.8.2.2)
   note: natural substrates, generic
   ids: BRENDA BS260124
10. thiosulfate + cytochrome c = tetrathionate + reduced cytochrome c
   enzyme: thiosulfate dehydrogenase (EC 1.8.2.2)
   note: natural substrates, protein
   ids: BRENDA BS370201
11. sulfite + ferricytochrome c550 + H2O = sulfate + ferrocytochrome c550 + H+
   enzyme: sulfite dehydrogenase (cytochrome) (EC 1.8.2.1)
   note: natural substrates
   ids: BRENDA BS375313